RHEA:14621: lanosterol synthase

Enzyme classification: EC 5.4.99.7, lanosterol synthase
Equation: (S)-2,3-epoxysqualene = lanosterol
Left side:
- (S)-2,3-epoxysqualene: CHEBI:15441; formula C30H50O, charge 0; SMILES CC(C)=CCC/C(C)=C/CC/C(C)=C/CC/C=C(\C)CC/C=C(\C)CC[C@@H]1OC1(C)C
Right side:
- lanosterol: CHEBI:16521; formula C30H50O, charge 0; SMILES CC(C)=CCC[C@@H](C)[C@H]1CC[C@@]2(C)C3=C(CC[C@]12C)[C@@]1(C)CC[C@H](O)C(C)(C)[C@@H]1CC3
Reaction SMILES (left to right): CC(C)=CCC/C(C)=C/CC/C(C)=C/CC/C=C(\C)CC/C=C(\C)CC[C@@H]1OC1(C)C>>[H][C@@]12CCC3=C(CC[C@@]4(C)[C@@]3(C)CC[C@]4([H])[C@H](C)CCC=C(C)C)[C@@]1(C)CC[C@H](O)C2(C)C
Status: approved, chemically balanced.
Gene Ontology function: GO:0000250 lanosterol synthase activity
Cross-references: Reactome R-HSA-191366.4; MetaCyc LANOSTEROL-SYNTHASE-RXN; KEGG R03199

Enzymes curated in Swiss-Prot (13 proteins, 12 organisms):
- Arabidopsis thaliana (Mouse-ear cress): LAS1, Lanosterol synthase (Q1G1A4; physiological direction left-to-right; experimental; PMID:16445886)
- Bos taurus (Bovine): LSS, Lanosterol synthase (P84466; experimental; PMID:14678783)
- Candida albicans (strain SC5314 / ATCC MYA-2876) (Yeast): ERG7, Lanosterol synthase (Q04782; physiological direction left-to-right; experimental; PMID:2185141)
- Homo sapiens (Human): LSS, Lanosterol synthase (P48449; physiological direction left-to-right; experimental; PMID:14766201, PMID:26200341, PMID:7639730)
- Rattus norvegicus (Rat): Lss, Lanosterol synthase (P48450; experimental; PMID:7568116)
- Saccharomyces cerevisiae (strain ATCC 204508 / S288c) (Baker's yeast): ERG7, Lanosterol synthase ERG7 (P38604; physiological direction left-to-right; experimental; PMID:12842197, PMID:1731628)
- Aspergillus fumigatus (strain ATCC MYA-4609 / CBS 101355 / FGSC A1100 / Af293) (Neosartorya fumigata): erg7A, Lanosterol synthase erg7A (Q4WES9; physiological direction left-to-right; by similarity); erg7B, Lanosterol synthase erg7B (Q4WQ95; physiological direction left-to-right; by similarity)
- Ganoderma lucidum (Ling zhi medicinal fungus) (Bracket fungus): LS, Lanosterol synthase (D7NJ68; physiological direction left-to-right; by similarity)
- Gibberella zeae (strain ATCC MYA-4620 / CBS 123657 / FGSC 9075 / NRRL 31084 / PH-1) (Wheat head blight fungus) (Fusarium graminearum): ERG7, Lanosterol synthase ERG7 (A0A0E0SP71; physiological direction left-to-right; by similarity)
- Mus musculus (Mouse): Lss, Lanosterol synthase (Q8BLN5; by similarity)
- Pneumocystis carinii: ERG7, Lanosterol synthase (Q96WJ0)
- Schizosaccharomyces pombe (strain 972 / ATCC 24843) (Fission yeast): erg7, Lanosterol synthase erg7 (Q10231; physiological direction left-to-right; curator inference; PMID:8604986)

Literature: PMID:23583456, PMID:14766201, PMID:23130825, PMID:14678783, PMID:5257956, PMID:7639730, PMID:500676, PMID:7568116, PMID:6027261, PMID:16562881, PMID:16683806
